Reaction: phosphatidylethanolamine (MNXM115) + H2O (WATER) = R total 2 position (MNXM739609) + 1-Eicosatrienoylglycerophosphoethanolamine (Delta 11, 14, 17), Lpe (20:3) (MNXM744825)
Not balanced or not checked.
Compounds:
- phosphatidylethanolamine (MNXM115; chebi:16038), C7H12NO8P*2, charge 0, SMILES [*]C(=O)OCC(COP(=O)(O)OCCN)OC([*])=O
- H2O (WATER; mnx:WATER), H2O, charge 0, SMILES [H]O[H]
- R total 2 position (MNXM739609; biggM:Rtotal2), CO2*, charge -1, SMILES [*]C(=O)[O-]
- 1-Eicosatrienoylglycerophosphoethanolamine (Delta 11, 14, 17), Lpe (20:3) (MNXM744825; biggM:pe203_hs), C25H46NO7P, charge 0, SMILES CC/C=C/C/C=C/C/C=C/CCCCCCCCCC(=O)OC[C@@H](O)COP(=O)(O)OCCN

The same reaction in each source database:
- BiGG: H+ + R total 2 position + 1-Eicosatrienoylglycerophosphoethanolamine (Delta 11, 14, 17), Lpe (20:3) = H2O H2O + Phosphatidylethanolamine (homo sapiens)

Names: Formation of 1-Eicosatrienoylglycerophosphoethanolamine (Delta 11, 14, 17), Lpe (20:3) by Phospholipase A2

Source identifiers: BiGG PE203_HSPLA2
MetaNetX MNXR160485
